MNXR171772: reaction in the MetaNetX namespace

Reaction: diphosphate + labd-13(16),14-diene-9-ol = peregrinol diphosphate
Mass and charge balanced.
Compounds:
- diphosphate (MNXM11; chebi:33019), HO7P2, charge -3, SMILES [H]OP(=O)([O-])OP(=O)([O-])[O-]
- labd-13(16),14-diene-9-ol (MNXM747986; chebi:145549), C20H34O, charge 0, SMILES C=CC(=C)CC[C@@]1(O)[C@H](C)CC[C@H]2C(C)(C)CCC[C@@]21C
- peregrinol diphosphate (MNXM745459; chebi:138232), C20H35O8P2, charge -3, SMILES C/C(=C\COP(=O)([O-])OP(=O)([O-])[O-])CC[C@@]1(O)[C@H](C)CC[C@H]2C(C)(C)CCC[C@@]21C

The same reaction in each source database:
- Rhea 62184: peregrinol diphosphate = labd-13(16),14-diene-9-ol + diphosphate
